EC 2.3.1.6: choline O-acetyltransferase (BRENDA) (part 2 of 5)
Reaction: acetyl-CoA + choline = CoA + O-acetylcholine

Natural substrates and products:
- pilocarpine-induced seizures produce alterations on choline acetyltransferase and acetylcholinesterase activities and deficit memory in rats, overview; Rattus norvegicus [de Sales Santos 2010]
- acetyl-CoA + choline -> acetylcholine + CoA; Gallus gallus, Drosophila sp. (in: flies), Torpedo sp. [McGeer 1984]
- acetyl-CoA + choline -> CoA + O-acetylcholine; Mus musculus, Rattus norvegicus, Octopus vulgaris, Homo sapiens [Wang 2009, de Sales Santos 2010, Saito 2009, Burgess 2009, de Freitas 2010, Oh 2009, Sales 2010, Kitanishi 2013, Sakaue 2014, Hanada 2013, Fgaier 2015, Bader 2014, Tujioka 2014, Vijayaraghavan 2013]
- acetyl-CoA + choline -> CoA + O-acetylcholine (choline taken up by OCTs or derived from the plasma membrane is also utilized for acetylcholine synthesis in both cholinergic neurons and nonneuronal cholinergic cells, such as lymphocytes); Mus musculus [Fujii 2009]
- acetyl-CoA + choline -> CoA + O-acetylcholine (formation of acetylcholine in cholinergic neurons largely depends on both the levels of choline being transported into the cells from the extracellular space and the activity of ChAT, kinetics of choline uptake in the SK-N-SH cells; product: acetylcholine is the neurotransmitter used by cholinergic neurons); Homo sapiens [Ray 2009]
- acetyl-CoA + choline -> CoA + O-acetylcholine (product: acetylcholine is the primary parasympathetic neurotransmitter in the airways); Homo sapiens [Profita 2009]
- acetyl-CoA + choline <=> acetylcholine + CoA; Homo sapiens, Rattus norvegicus, Bos taurus [McGeer 1984, Haubrich 1976, Roskoski 1975, Hersh L.B.; Peet 1977]
- acetyl-CoA + choline <=> acetylcholine + CoA (synthesis of the neurotransmitter acetylcholine); Rattus norvegicus, Mus musculus, Homo sapiens, Cavia porcellus, Manduca sexta, Electrophorus electricus [Lian 2004, Sigle 2003, Chiocchetti 2003, Clark 2005, Nunes-Tavares 2005, Matsuo 2005, Gabrielle 2003]
- acetyl-CoA + choline <=> acetylcholine + CoA (synthesis of the neurotransmitter acetylcholine that is essential for the development and neuronal activities of the cholinergic systems involved in many fundamental brain functions); Rattus norvegicus [Govindasamy 2004]
- acetyl-CoA + choline <=> acetylcholine + CoA (synthesis of the neurotransmitter acetylcholine, deficiency in ChAT involved in several neurological and psychiatric disorders); Homo sapiens [Kim 2005]
- acetyl-CoA + choline <=> acetylcholine + CoA (synthesis of the neurotransmitter acetylcholine, mutations in ChAT causes congenital neuromuscular disorders); Rattus norvegicus [Cai 2004]

Substrates and products:
- acetyl-CoA + carnitine -> acetylcarnitine + CoA; Rattus norvegicus [Cronin 1998]
- acetyl-CoA + carnitine <=> acetylcarnitine + CoA (a mutant enzyme that incorporates four amino acid substitutions from wild type, shows a substantial increase in catalytic efficiency toward L-carnitine); Electrophorus electricus [Tavares 1998]
- acetyl-CoA + choline -> acetylcholine + CoA; Homo sapiens, Rattus norvegicus, Bos taurus, Drosophila melanogaster, Tetronarce californica, Sus scrofa, Torpedo marmorata, Rhizoglyphus echinopus, Drosophila sp. (in: flies), Schistocerca gregaria, Caenorhabditis elegans, Gallus gallus, Catfish, Doryteuthis pealeii, Doryteuthis opalescens, Mus musculus, Oryctolagus cuniculus, Platyrrhini, Torpedo sp., Limulus polyphemus, Cornu aspersum, Periplaneta americana, Loligo sp. [McGeer 1984, Chao 1980, Patel 1991, Ostermann 1990, Raeber 1989, Cozzari 1983, Slemmon 1982, Habert 1992, Errampalli 1991, Carbini 1990, Rylett 1989, Lutz 1988, Peng 1986, Rand 1985, Slemmon 1984, Peng 1981, Froissart 1981, Ryan 1981, Su 1980, Dietz 1980, Polsky 1976a, Polsky 1976b, Ryan 1979, Hersh 1978, Malthe-Sorensson 1978]
- acetyl-CoA + choline -> acetylcholine + CoA; further papers [Rowell 1976, Malthe-Sorenssen 1976, Chao 1974, Emson 1974, Rossier 1973, Husain 1973, Berman 1953, Potempska 1984, Khan 2000, Carbini 1993, Loureiro-Dos-Santos 2001, Quirin-Stricker 1997, Pendrak 1995, Cooke 1997, Wattanathorn 1996, Zambrzycka 2002, Faivre-Bauman 1994, Haugaard 2000, Loennerberg 1995, Dobransky 2001, Wu 1995]
- acetyl-CoA + choline -> CoA + O-acetylcholine; Homo sapiens, Mus musculus [Ray 2009, Fujii 2009, Profita 2009]
- acetyl-CoA + choline <=> acetylcholine + CoA; Cavia porcellus, Oryctolagus cuniculus, Columba livia, Musa domestica, Bos taurus, Carassius auratus, Electrophorus electricus, Rattus norvegicus, Mus musculus, Homo sapiens, Manduca sexta [Haubrich 1976, Roskoski 1974, Hebb 1972, Tavares 1998, Cronin 1998, Lian 2004, Sigle 2003, Chiocchetti 2003, Clark 2005, Cai 2004, Govindasamy 2004, Nunes-Tavares 2005, Matsuo 2005, Gabrielle 2003, Kim 2005]
- acetyl-CoA + choline <=> acetylcholine + CoA (kinetic data indicate that choline acetyltransferase operates by forming an acetylated enzyme as an intermediate in the reversible reaction between acetyl-CoA and choline); Homo sapiens [Schuberth 1966]

Cofactors:
- acetyl-CoA; Homo sapiens, Rattus norvegicus [Ray 2009, de Sales Santos 2010, Saito 2009, Profita 2009, de Freitas 2010]

Metals and ions:
- addition of K+ does not affect activity; Mus musculus [Sigle 2003]
- metal binding site found in crystal structure analysis, bound metal is most likely a Na+; Rattus norvegicus [Cai 2004]
- K+; Bos taurus [Chao 1974]
- K+ (highest activity at 10-20 mM K+); Homo sapiens [Sigle 2003]

Activators (+):
- Abeta42 peptide (acts as allosteric enhancer); Homo sapiens [Kumar 2018]
- Br-; Homo sapiens [Hersh 1978, Schuberth 1966]
- C3d (a neural cell adhesion molecule ligand, 65-74% activation at 0.001 mM involving the fibroblast growth factor receptor, activation is inhibited by the FGFR inhibitor, SU5402); Rattus norvegicus [Burgess 2009]
- choline (extracellular choline increases acetylcholine contents in the cell); Mus musculus [Fujii 2009]
- Cl-; Homo sapiens [Schuberth 1966]
- Cl- (enzyme activity increases in the presence of ionic strength, Cl- is the most potent activator in comparison with Br-and I-); Homo sapiens [Hersh 1978]
- Creatinine-HCl; Bos taurus [Chao 1974]
- dihydrolipoic acid (it is proposed that dihydrolipoic acid serves an essential role in the regulation of the activity of the the enzyme and that the ratio of reduced to oxidized lipoic acid in the cell may play an important role in the regulation of the activity of the enzyme); Bos taurus [Haugaard 2000]
- ethanolic extract of Allium tuberosum (activates choline acetyltransferase. It is suggested that ferulic acid from Allium tuberosum Rottl. is the strong ChAT activator); Polygonatum multiflorum, Spinacia oleracea, Arachis hypogaea, Oryza sativa, Pinus densiflora, Ipomoea batatas, Allium tuberosum, Allium fistulosum, Prunus armeniaca, Wolfiporia cocos, Cichorium intybus, Diospyros kaki, Cuscuta japonica, Codonopsis lanceolata, Coix lacryma-jobi, Cornus officinalis, Eucommia ulmoides, Euryale ferox, Oenanthe siolonifera, Paeonia suffruticosa, Perilla frutescens var. acuta, Pinus koraiensis, Polygonatum sibiricum, Rosa laevigata, Saposhnikovia divaricata, Sasamorpha purpurascens [Kim 2007]
- Guanidine-HCl; Bos taurus [Chao 1974]
- high-affinity choline transporter (i.e. CHT1, plays a key role in acetylcholine synthesis and choline uptake, CHT1 inhibition also inhibits acetylcholine formation, overview); Mus musculus [Fujii 2009]
- I-; Homo sapiens [Hersh 1978]
- KCl; Gallus gallus, Bos taurus, Limulus polyphemus, Cornu aspersum, Periplaneta americana, Homo sapiens [Peng 1981, Chao 1974, Emson 1974, Schuberth 1966]
- kinesin-associated protein 3 (i.e. KAP3, is a kinesin-2 subunit responsible for binding to cargos including choline acetyltransferase. Sequestration by misfolded SOD1 species results in inhibition of ChAT transport); Mus musculus [Tateno 2009]
- LiCl; Homo sapiens [Schuberth 1966]
- lipoic acid (lipoic acid and pilocarpine together increase enzyme activity in the hippocampus of healthy and epileptic rats, lipoic acid alone does not alter hippocampal ChAT activity. Lipoic acid protects rats against pilocarpine-induced seizures and eliminates lethality, overview); Rattus norvegicus [de Freitas 2010]
- Na2HPO4; Homo sapiens [Schuberth 1966]
- Na2SO4; Homo sapiens [Schuberth 1966]
- NaBr; Homo sapiens [Schuberth 1966]
- NaCl; Gallus gallus, Doryteuthis pealeii, Doryteuthis opalescens, Bos taurus, Limulus polyphemus, Cornu aspersum, Periplaneta americana, Homo sapiens [Peng 1981, Polsky 1976a, Chao 1974, Emson 1974, Schuberth 1966]
- NaF; Homo sapiens [Schuberth 1966]
- NGFI-A (NGF activates transcriptional factors which influence the promotor region of the enzyme); Homo sapiens [Quirin-Stricker 1997]
- NGFI-C (NGF activates transcriptional factors which influence the promotor region of the enzyme); Homo sapiens [Quirin-Stricker 1997]
- NH4Cl; Homo sapiens [Schuberth 1966]
- okadaic acid (increases the activity of water-soluble and nonionically membrane-bound enzyme); Rattus norvegicus [Cooke 1997]
- pilocarpine (lipoic acid and pilocarpine together increase enzyme activity in the hippocampus of healthy and epileptic rats, lipoic acid alone does not alter hippocampal ChAT activity. Lipoic acid protects rats against pilocarpine-induced seizures and eliminates lethality, overview); Rattus norvegicus [de Freitas 2010]
- sarin (choline acetyltransferase activity is increased in cortex, brainstem and midbrain 6h after LD50 treatment, and the elevated enzyme activity persisted up to 20h after treatment); Rattus norvegicus [Khan 2000]
- Sodium acetate; Homo sapiens [Schuberth 1966]

Inhibitors (-):
- design of ChAT ligands based on molecular docking, Hologram Quantitative Structure Activity Relationship (HQSAR) and lead optimization. The Tyr552 and His324 amino acid residues are of outmost importance for stabilization of an active conformation of ligands of ChAT; Homo sapiens [Kumar 2016]
- identification of inhibitors by hierarchical virtual screening approach on a commercial library of about 300,000 compounds, followed by in vitro screening of the hits by a high-throughput ChAT assay; Homo sapiens [Kumar 2017]
- 1-(azepan-1-yl)-3-[(8-ethyl-4a,5-dihydro-4H-[1,2,4]triazino[5,6-b]indol-3-yl)sulfanyl]propan-1-one (the amide carbonyl of the compound forms a hydrogen bond with the Ser540 amino acid residue of ChAT with a distance of 2.15 A. The 5H-[1,2,4]triazino[5,6-b]indole nucleus forms a hydrogen bond with the Gly329 amino acid residue of ChAT active site); Homo sapiens [Kumar 2017]
- 1-[2-[(naphthalen-1-yl)amino]-1,3-thiazole-4-carbonyl]-N-(propan-2-yl)piperidine-4-carboxamide (the terminal amide carbonyl forms a hydrogen bond with Ser438 at a distance of 1.88 A, while the thiazole nucleus forms pi_pi interactions with the Tyr436 amino acid residue of the active site of ChAT); Homo sapiens [Kumar 2017]
- 2-(alpha-naphthoyl) ethyltrimethylammonium iodide (i.e. alpha-NETA, commercially available inhibitor. The naphthyl group forms pi-pi interaction with residue Tyr552, while the quaternary trimethyl ammonium moiety is closely surrounded by His324, Pro98, Asp328 residues. The naphthyl moiety is accommodated in a pocket consisting of Asn95, Pro554, Gly553, Thr539, and Ser538 residues. The determined IC50 values are 34.18 microM for acetylcholinesterase and 33.30 microM for butanoylcholinesterase); Homo sapiens [Kumar 2016]
- 2-[[5-(furan-2-yl)-1H-1,2,4-triazol-3-yl]sulfanyl]-1-[4-(propan-2-yl)phenyl]ethan-1-one (compound makes the His324 residue inaccessible for the catalysis); Homo sapiens [Kumar 2017]
- 3-Bromoacetonyltrimethylammonium bromide; Homo sapiens [Chao 1980]
- 3-Bromoacetonyltrimethylammonium ion; Cornu aspersum, Limulus polyphemus, Periplaneta americana [Emson 1974]
- 3-Chloro-4-stilbazole; Bos taurus, Cavia porcellus, Columba livia, Homo sapiens, Musa domestica, Oryctolagus cuniculus, Rattus norvegicus [Haubrich 1976]
- 3-trimethylammoniomethylcatechol; Bos taurus [Patel 1991]
- 4-(1-Naphthylvinyl)pyridine; Bos taurus, Cavia porcellus, Columba livia, Homo sapiens, Musa domestica, Oryctolagus cuniculus, Rattus norvegicus [Haubrich 1976]
- 5,5'-dithiobis(2-nitrobenzoate); Rhizoglyphus echinopus, Drosophila sp. (in: flies), Doryteuthis opalescens, Doryteuthis pealeii, Homo sapiens, Cornu aspersum, Limulus polyphemus, Periplaneta americana, Bos taurus [Errampalli 1991, Carbini 1990, Polsky 1976a, Roskoski 1975, Emson 1974, Roskoski 1974]
- [2-[3-(2-Ammonioethoxy)-benzoyl]ethyl]trimethylammonium bromide; Torpedo marmorata [Raeber 1989]
- Acetylaminocholine; Homo sapiens [Hersh L.B.; Peet 1977]
- Acetylcholine; Homo sapiens [Hersh L.B.; Peet 1977]
- Acetylcholine (competitive to choline, non-competitive to acetyl-CoA); Cornu aspersum, Limulus polyphemus, Periplaneta americana [Emson 1974]
- Acyloylcholine; Bos taurus, Drosophila melanogaster, Homo sapiens, Rattus norvegicus, Tetronarce californica, Cornu aspersum, Limulus polyphemus, Periplaneta americana [Chao 1980, Emson 1974]
- AMPA; Gallus gallus [Loureiro-Dos-Santos 2001]
- amyloid beta peptide (the aggregated form of A-beta 25-35 decreased significantly enzyme activity only in the aged striatum); Rattus norvegicus [Zambrzycka 2002]
- arachidonic acid; Rattus norvegicus [Zambrzycka 2002]
- beta-amyloid; Homo sapiens [Fgaier 2015]
- bromo-acetylcholine; Homo sapiens, Mus musculus [Sigle 2003]
- bromoacetyl-S-CoA; Bos taurus [Chao 1980]
- bromoacetylcholine; Bos taurus, Homo sapiens, Rattus norvegicus [Haubrich 1976, Bader 2014]
- bromoacetylcholine (a selective inhibitor of choline acetyltransferase); Rattus norvegicus [Sales 2010]
- Catecholine; Bos taurus [Patel 1991]
- CdCl2; Bos taurus [Chao 1974]
- Chloroacetylcholine; Cornu aspersum, Limulus polyphemus, Periplaneta americana [Emson 1974]
- Chlorocholine; Homo sapiens [Hersh L.B.; Peet 1977]
- choline; Homo sapiens [Hersh L.B.; Peet 1977]
- Choline mustard aziridinium salt; Bos taurus, Drosophila melanogaster, Homo sapiens, Rattus norvegicus, Tetronarce californica [Chao 1980, Rylett 1989]
- CoA (competitive to acetyl-CoA, non-competitive to choline); Cornu aspersum, Limulus polyphemus, Periplaneta americana [Emson 1974]
- coenzyme A; Bos taurus, Rattus norvegicus [Haubrich 1976]
- Cu+; Gallus gallus [Peng 1981]
- CuSO4; Bos taurus [Chao 1974]
- dexamethasone; Rattus norvegicus [Wattanathorn 1996]
- Diethylaminoethanol; Homo sapiens [Hersh L.B.; Peet 1977]
- diethyldicarbonate; Drosophila sp. (in: flies) [Carbini 1990]
- domoic acid; Gallus gallus [Loureiro-Dos-Santos 2001]
- ethanol; Rattus norvegicus [Wattanathorn 1996]
- ethylenimine; Bos taurus [Roskoski 1974]
- Flubenzimine (i.e. N-[3-phenyl-4,5-bis[(trifluoromethyl)immino]-2-thiazolidinylidene]benzenamine); Rhizoglyphus echinopus [Errampalli 1991]
- glutamate; Gallus gallus [Loureiro-Dos-Santos 2001]
- H2O2; Rattus norvegicus [Zambrzycka 2002]
- Hg2+ (noncompetitive with respect to choline, IC50: 0.0004 mM, mixed type inhibition with respect to acetyl-CoA, IC50: 0.0025 mM, activity can be recovered using 2,3-dimercapto-propanol); Electrophorus electricus [Nunes-Tavares 2005]
- HgCl2; Bos taurus [Chao 1974]
- iodoacetamide; Bos taurus [Roskoski 1974]
- iodoacetate; Cornu aspersum, Limulus polyphemus, Periplaneta americana, Bos taurus [Emson 1974, Roskoski 1974]
- juglone; Oryctolagus cuniculus [Haubrich 1976]
- kainate; Gallus gallus [Loureiro-Dos-Santos 2001]
- N,N-Dimethylaminoethyl acrylate; Rattus norvegicus [Rowell 1976]
- N,N-Dimethylaminoethyl bromoacetate; Rattus norvegicus [Rowell 1976]
- N,N-Dimethylaminoethyl chloroacetate; Rattus norvegicus [Rowell 1976]
- N-ethylmaleimide; Gallus gallus, Doryteuthis opalescens, Doryteuthis pealeii, Homo sapiens [Peng 1981, Polsky 1976a, Roskoski 1975]
- N-ethylmaleimide (the enzyme is completely protected against N-ethylmaleimide inactivation by acetyl coenzyme A and is substantially protected by acetyl choline); Bos taurus [Roskoski 1974]
- N-Methyl-4-(1-naphthylvinyl)pyridine; Bos taurus, Drosophila melanogaster, Homo sapiens, Rattus norvegicus, Tetronarce californica, Musa domestica [Chao 1980, Haubrich 1976]
- nerve growth factor (nerve growth factor, under specific development conditions, leads to a paradoxical down-regulation of the enzyme); Mus musculus [Faivre-Bauman 1994]
- ocadaic acid; Homo sapiens, Mus musculus [Sigle 2003]
- p-chloromercuribenzoate; Homo sapiens, Bos taurus [Roskoski 1975, Roskoski 1974]
- phenylacetate; Homo sapiens [Potempska 1984]
- phenylacetyl-CoA; Homo sapiens [Potempska 1984]
- phenylbutyrate; Homo sapiens [Potempska 1984]
- Phenylmethanesulfonylfluoride; Doryteuthis opalescens, Doryteuthis pealeii [Polsky 1976a]
- pilocarpine (decreases the enzyme activity in the hippocampus, lipoic acid protects, overview); Rattus norvegicus [de Freitas 2010]
- pilocarpine (pilocarpine-induced seizures reduce choline acetyltransferase activity in the hippocampus, overview); Rattus norvegicus [de Sales Santos 2010]
- pilocarpine (the enzyme activity in striatum and frontal cortex is reduced after pilocarpine-induced seizures); Rattus norvegicus [Sales 2010]
- quisqualate; Gallus gallus [Loureiro-Dos-Santos 2001]
- Reactive blue 2; Doryteuthis opalescens, Doryteuthis pealeii [Polsky 1976a]
- Styrylpyridinium salts; Bos taurus, Drosophila melanogaster, Homo sapiens, Rattus norvegicus, Tetronarce californica, Musa domestica [Chao 1980, Haubrich 1976, Ryan 1981]
- thioctic acid (it is proposed that dihydrolipoic acid serves an essential role in the regulation of the activity of the the enzyme and that the ratio of reduced to oxidized lipoic acid in the cell may play an important role in the regulation of the activity of the enzyme); Bos taurus [Haugaard 2000]
- veratridine; Gallus gallus [Loureiro-Dos-Santos 2001]
- vesamicol; Rattus norvegicus [Bader 2014]
- Zinc acetate; Bos taurus [Chao 1974]

References:
[McGeer 1984] McGeer, P.L.; McGeer, E.G.; Peng, J.H. Choline acetyltransferase: purification and immunohistochemical localization (1984), Life Sci., 34, 2319-2336.
[Chao 1980] Chao, L.P. Choline acetyltransferase: purification and characterization (1980), J. Neurosci. Res., 5, 85-115.
[Haubrich 1976] Haubrich, D.R. Choline acetyltransferase and its inhibitors (1976), Biol. of Cholinergic Funct. (Goldberg, A. M. , Hanin, I. , eds. ), 1976, 239-266.
[Patel 1991] Patel, P.J.; Wohlfeil, E.R.; Stahl, S.S.; McLaughlin, K.A.; Hudson, R.A. Redox reactive reagents inhibiting and inactivating choline acetyltransferase (1991), Biochem. Biophys. Res. Commun., 175, 407-413.
[Ostermann 1990] Ostermann, C.; Dickmann, U.; Muley, T.; Mäder, M. Large-scale purification of choline acetyltransferase and production of highly specific antisera (1990), Eur. J. Biochem., 192, 215-218.
[Raeber 1989] Raeber, A.J.; Riggio, G.; Waser, P.G. Purification and isolation of choline acetyltransferase from the electric organ of Torpedo marmorata by affinity chromatography (1989), Eur. J. Biochem., 186, 487-492.
[Cozzari 1983] Cozzari, C.; Hartman, B.K. Choline acetyltransferase. Purification procedure and factors affecting chromatographic properties and enzyme stability (1983), J. Biol. Chem., 258, 10013-10019.
[Slemmon 1982] Slemmon, J.R.; Salvaterra, P.M.; Crawford, G.D.; Roberts, E. Purification of choline acetyltransferase from Drosophila melanogaster (1982), J. Biol. Chem., 257, 3847-3852.
[Habert 1992] Habert, E.; Birman, S.; Mallet, J. High-level synthesis and fate of acetylcholine in baculovirus-infected cells: characterization and purification of recombinant rat choline acetyltransferase (1992), J. Neurochem., 58, 1447-1453.
[Errampalli 1991] Errampalli, D.D.; Knowles, C.O. Properties of choline acetyltransferase from the bulb mite Rhizoglyphus echinopus (1991), Exp. Appl. Acarol., 12, 119-128.
[Carbini 1990] Carbini, L.; Rodriguez, G.; Hersh, L.B. Kinetic and inactivation studies of recombinant Drosophila choline acetyltransferase (1990), Brain Res. Bull., 24, 119-124.
[Rylett 1989] Rylett, R.J. Synaptosomal membrane-bound choline acetyltransferase is most sensitive to inhibition by choline mustard (1989), J. Neurochem., 52, 869-875.
[Lutz 1988] Lutz, E.M.; Lloyd, S.J.; Tyrer, N.M. Purification of choline acetyltransferase from the locust Schistocerca gregaria and production of serum antibodies to this enzyme (1988), J. Neurochem., 50, 82-89.
[Peng 1986] Peng, J.H.; McGeer, P.L.; McGeer, E.G. Membrane-bound choline acetyltransferase from human brain: purification and properties (1986), Neurochem. Res., 11, 959-971.
[Rand 1985] Rand, J.B.; Russell, R.L. Properties and partial purification of choline acetyltransferase from the nematode Caenorhabditis elegans (1985), J. Neurochem., 44, 189-200.
[Slemmon 1984] Slemmon, J.R.; Salvaterra, P.M.; Roberts, E. Molecular characterization of choline acetyltransferase from Drosophila melanogaster (1984), Neurochem. Int., 6, 519-525.
[Peng 1981] Peng, J.H.; Ma, K.; Sung, S.C. Purification of chicken brain choline acetyltransferase (1981), Neurochem. Int., 3, 377-383.
[Froissart 1981] Froissart, C.; Massarelli, R. Placental choline acetyltransferase purification and properties (1981), Adv. Behav. Biol., 25, 91-95.
[Ryan 1981] Ryan, R.L.; McClure, W.O. Inhibition by styrylpyridines of purified rat and bovine brain choline acetyltransferase (1981), Neurochem. Res., 6, 163-173.
[Su 1980] Su, Y.Y.T.; Wu, J.Y.; Lam, D.M.K. Purification and some properties of choline acetyltransferase from catfish brain (1980), J. Neurochem., 34, 438-445.
[Dietz 1980] Dietz, G.W.; Salvaterra, P.M. Purification and peptide mapping of rat brain choline acetyltransferase (1980), J. Biol. Chem., 255, 10612-10617.
[Polsky 1976a] Polsky, R.; Shuster, L. Preparation and characterization of two isozymes of choline acetyltransferase from squid head ganglia. I. Purification and properties (1976), Biochim. Biophys. Acta, 445, 25-42.
[Polsky 1976b] Polsky, R.; Shuster, L. Preparation and characterization of two isozymes of choline acetyltransferase from squid head ganglia. II. Self-association, molecular weight determinations, and studies with inactivating antisera (1976), Biochim. Biophys. Acta, 445, 43-66.
[Roskoski 1975] Roskoski, R.; Lim, C.T.; Roskoski, L.M. Human brain and placental choline acetyltransferase: purification and properties (1975), Biochemistry, 14, 5105-5110.
[Ryan 1979] Ryan, R.L.; McClure, W.O. Purification of choline acetyltransferase from rat and cow brain (1979), Biochemistry, 18, 5357-5365.
[Hersh L.B.; Peet 1977] Hersh L.B.; Peet, M. Re-evaluation of the kinetic mechanism of the choline acetyltransferase reaction (1977), J. Biol. Chem., 252, 4796-4802.
[Hersh 1978] Hersh, L.B.; Peet, M. Effect of salts on the physical and kinetic properties of human placental choline acetyltransferase (1978), J. Neurochem., 30, 1087-1093.
[Malthe-Sorensson 1978] Malthe-Sorensson, D.; Lea, T.; Fonnum, F.; Eskeland, T. Molecular characterization of choline acetyltransferase from bovine brain caudate nucleus and some immunological properties of the highly purified enzyme (1978), J. Neurochem., 30, 35-46.
[Rowell 1976] Rowell, P.P.; Chiou, C.Y. Inhibition of choline acetyltransferase by tertiary alkylaminoethyl esters (1976), Biochem. Pharmacol., 25, 1093-1099.
[Malthe-Sorenssen 1976] Malthe-Sorenssen, D. Molecular properties of choline acetyltransferase from different species investigated by isoelectric focusing and ion exchange adsorption (1976), J. Neurochem., 26, 861-865.
[Chao 1974] Chao, L.P.; Wolfgram, F. Activation, inhibition and aggregation of choline acetyltransferase (EC 2-3-1-6) (1974), J. Neurochem., 23, 697-701.
[Emson 1974] Emson, P.C.; Malthe-Soerenssen, D.; Fonnum, F. Purification and properties of choline acetyltransferase from the nervous system of different invertebrates (1974), J. Neurochem., 22, 1089-1098.
[Roskoski 1974] Roskoski, R. Choline acetyltransferase. Inhibition by thiol reagents (1974), J. Biol. Chem., 249, 2156-2159.
[Rossier 1973] Rossier, J.; Bauman, A.; Benda, P. Improved purification of rat brain choline acetyltransferase by using an immunoabsorbent (1973), FEBS Lett., 32, 231-234.
[Husain 1973] Husain, S.S.; Mautner, H.G. The purification of choline acetyltransferase of squid-head ganglia (1973), Proc. Natl. Acad. Sci. USA, 70, 3749-3753.
[Hebb 1972] Hebb, C.; Stephens, T.C.; Smith, M.W. Effect of environmental temperature on the kinetic properties of goldfish brain choline acetyltransferase (1972), Biochem. J., 129, 1013-1021.
[Schuberth 1966] Schuberth, J. Choline acetyltransferase. Purification and effect of salts on the mechanism of the enzyme-catalyzed reaction (1966), Biochim. Biophys. Acta, 122, 470-481.
[Berman 1953] Berman, R.; Wilson, I.B.; Nachmansohn, D. Choline acetylase specificity in relation to biological function (1953), Biochim. Biophys. Acta, 12, 315-324.
[Potempska 1984] Potempska, A.; Loo, Y.H.; Wisniewski, M.M. On the possible mechanism of phenylacetate neurotoxicity: inhibition of choline acetyltransferase by phenylacetyl-CoA (1984), J. Neurochem., 42, 1499-1501.
[Khan 2000] Khan, W.A.; Dechkovskaia, A.M.; Herrick, E.A.; Jones, K.H.; Abou-Donia, M.B. Acute sarin exposure causes differential regulation of choline acetyltransferase, acetylcholinesterase, and acetylcholine receptors in the central nervous system of the rat (2000), Toxicol. Sci., 57, 112-120.
[Carbini 1993] Carbini, L.A.; Hersh, L.B. Functional analysis of conserved histidines in choline acetyltransferase by site-directed mutagenesis (1993), J. Neurochem., 61, 247-253.
[Loureiro-Dos-Santos 2001] Loureiro-Dos-Santos, N.E.; Reis, R.A.M.; Kubrusly, R.C.C.; De Almeida, O.M.M.S.; Gardino, P.F.; De Mello, M.C.F.; De Mello, F.G. Inhibition of choline acetyltransferase by excitatory amino acids as a possible mechanism for cholinergic dysfunction in the central nervous system (2001), J. Neurochem., 77, 1136-1144.
[Quirin-Stricker 1997] Quirin-Stricker, C.; Mauvais, C.; Schmitt, M. Transcriptional activation of human choline acetyltransferase by AP2- and NGF-induced factors (1997), Mol. Brain Res., 49, 165-174.
[Pendrak 1995] Pendrak, K.; Lin, T.; Stone, R.A. Ciliary ganglion choline acetyltransferase activity in avian macrophthalmos (1995), Exp. Eye Res., 60, 237-243.
[Cooke 1997] Cooke, L.J.; Rylett, R.J. Inhibitors of serine/threonine phosphatases increase membrane-bound choline acetyltransferase activity and enhance acetylcholine synthesis (1997), Brain Res., 751, 232-238.
[Wattanathorn 1996] Wattanathorn, J.; Kotchabhakdi, N.; Casalotti, S.O.; Baldwin, B.A.; Govitrapong, P. Ethanol alone or with dexamethasone alters the kinetics of choline acetyltransferase (1996), Eur. J. Pharmacol., 313, 69-72.
[Zambrzycka 2002] Zambrzycka, A.; Alberghina, M.; Strosznajder, J.B. Effects of aging and amyloid-b peptides on choline acetyltransferase activity in rat brain (2002), Neurochem. Res., 27, 277-281.
[Faivre-Bauman 1994] Faivre-Bauman, A.; Loudes, C.; Neveu, I.; Naveilhan, P.; Vantini, G.; Epelbaum, J.; Onteniente, B. Decreased choline acetyltransferase activity in nerve growth factor-transgenic mice during brain development (1994), Neuroscience, 62, 333-336.
[Haugaard 2000] Haugaard, N.; Levin, R.M. Regulation of the activity of choline acetyl transferase by lipoic acid (2000), Mol. Cell. Biochem., 213, 61-63.
[Tavares 1998] Tavares, N.N.; Hasson-Voloch, A. Choline acetyltransferase from the electric organ of Electrophorus electricus (L.)-physicochemical characterization and immunochemical identification (1998), Z. Naturforsch. C, 53, 407-415.
[Cronin 1998] Cronin, C.N. Redesign of choline acetyltransferase specificity by protein engineering (1998), J. Biol. Chem., 273, 24465-24469.
[Loennerberg 1995] Loennerberg, P.; Lendahl, U.; Funakoshi, H.; Aerhlund-Richter, L.; Persson, H.; Ibanez, C.F. Regulatory region in choline acetyltransferase gene directs developmental and tissue-specific expression in transgenic mice (1995), Proc. Natl. Acad. Sci. USA, 92, 4046-4050.
[Dobransky 2001] Dobransky, T.; Davis, W.L.; Rylett, R.J. Functional characterization of phosphorylation of 69-kDa human choline acetyltransferase at serine 440 by protein kinase C (2001), J. Biol. Chem., 276, 22244-22250.
[Wu 1995] Wu, D.; Hersh, L.B. Identification of an active site arginine in rat choline acetyltransferase by alanine scanning mutagenesis (1995), J. Biol. Chem., 270, 29111-29116.
[Lian 2004] Lian, W.; Gu, Y.; Pedersen, B.; Kukar, T.; Govindasamy, L.; Agbandje-McKenna, M.; Jin, S.; McKenna, R.; Wu, D. Crystallization and preliminary X-ray crystallographic studies on recombinant rat choline acetyltransferase (2004), Acta Crystallogr. Sect. D, 60, 374-375.
[Sigle 2003] Sigle, J.P.; Zander, J.; Ehret, A.; Honegger, J.; Jackisch, R.; Feuerstein, T.J. High potassium-induced activation of choline-acetyltransferase in human neocortex: implications and species differences (2003), Brain Res. Bull., 60, 255-262.
[Chiocchetti 2003] Chiocchetti, R.; Poole, D.P.; Kimura, H.; Aimi, Y.; Robbins, H.L.; Castelucci, P.; Furness, J.B. Evidence that two forms of choline acetyltransferase are differentially expressed in subclasses of enteric neurons (2003), Cell Tissue Res., 311, 11-22.
[Clark 2005] Clark, J.; Meisner, S.; Torkkeli, P.H. Immunocytochemical localization of choline acetyltransferase and muscarinic ACh receptors in the antenna during development of the sphinx moth Manduca sexta (2005), Cell Tissue Res., 320, 163-173.
[Cai 2004] Cai, Y.; Cronin, C.N.; Engel, A.G.; Ohno, K.; Hersh, L.B.; Rodgers, D.W. Choline acetyltransferase structure reveals distribution of mutations that cause motor disorders (2004), EMBO J., 23, 2047-2058.
[Govindasamy 2004] Govindasamy, L.; Pedersen, B.; Lian, W.; Kukar, T.; Gu, Y.; Jin, S.; Agbandje-McKenna, M.; Wu, D.; McKenna, R. Structural insights and functional implications of choline acetyltransferase (2004), J. Struct. Biol., 148, 226-235.
[Nunes-Tavares 2005] Nunes-Tavares, N.; Valverde, R.H.; Araujo, G.M.; Hasson-Voloch, A. Toxicity induced by Hg2+ on choline acetyltransferase activity from E. electricus (L.) electrocytes: the protective effect of 2,3 dimercapto-propanol (BAL) (2005), Med. Sci. Monit., 11, BR100-105.
[Matsuo 2005] Matsuo, A.; Bellier, J.P.; Hisano, T.; Aimi, Y.; Yasuhara, O.; Tooyama, I.; Saito, N.; Kimura, H. Rat choline acetyltransferase of the peripheral type differs from that of the common type in intracellular translocation (2005), Neurochem. Int., 46, 423-433.
[Gabrielle 2003] Gabrielle, P.; Jeana, M.; Lorenza, E.C. Cytosolic choline acetyltransferase binds specifically to cholinergic plasma membrane of rat brain synaptosomes to generate membrane-bound enzyme (2003), Neurochem. Res., 28, 543-549.
[Kim 2005] Kim, A.R.; Doherty-Kirby, A.; Lajoie, G.; Rylett, R.J.; Shilton, B.H. Two methods for large-scale purification of recombinant human choline acetyltransferase (2005), Protein Expr. Purif., 40, 107-117.
[Kim 2007] Kim, M.J.; Choi, S.J.; Kim, H.K.; Kim, C.J.; Hong, B.; Kim, Y.J.; Shin, D.H. Activation effects of Allium tuberosum Rottl. on choline acetyltransferase (2007), Biosci. Biotechnol. Biochem., 71, 226-230.
[Wang 2009] Wang, H.; Wang, R.; Zhao, Z.; Ji, Z.; Xu, S.; Holscher, C.; Sheng, S. Coexistences of insulin signaling-related proteins and choline acetyltransferase in neurons (2009), Brain Res., 1249, 237-243.
[Ray 2009] Ray, B.; Simon, J.R.; Lahiri, D.K. Determination of high-affinity choline uptake (HACU) and choline acetyltransferase (ChAT) activity in the same population of cultured cells (2009), Brain Res., 1297, 160-168.
[de Sales Santos 2010] de Sales Santos, I.M.; Feitosa, C.M.; de Freitas, R.M. Pilocarpine-induced seizures produce alterations on choline acetyltransferase and acetylcholinesterase activities and deficit memory in rats (2010), Cell. Mol. Neurobiol., 30, 569-575.
[Tateno 2009] Tateno, M.; Kato, S.; Sakurai, T.; Nukina, N.; Takahashi, R.; Araki, T. Mutant SOD1 impairs axonal transport of choline acetyltransferase and acetylcholine release by sequestering KAP3 (2009), Hum. Mol. Genet., 18, 942-955.
[Saito 2009] Saito, A.; Sato, T.; Okano, H.; Toyoda, K.; Bamba, H.; Kimura, S.; Bellier, J.P.; Matsuo, A.; Kimura, H.; Hisa, Y.; Tooyama, I. Axotomy alters alternative splicing of choline acetyltransferase in the rat dorsal motor nucleus of the vagus nerve (2009), J. Comp. Neurol., 513, 237-248.
[Fujii 2009] Fujii, T.; Masai, M.; Misawa, H.; Okuda, T.; Takada-Takatori, Y.; Moriwaki, Y.; Haga, T.; Kawashima, K. Acetylcholine synthesis and release in NIH3T3 cells coexpressing the high-affinity choline transporter and choline acetyltransferase (2009), J. Neurosci. Res., 87, 3024-3032.
[Burgess 2009] Burgess, A.; Saini, S.; Weng, Y.Q.; Aubert, I. Stimulation of choline acetyltransferase by C3d, a neural cell adhesion molecule ligand (2009), J. Neurosci. Res., 87, 609-616.
[Profita 2009] Profita, M.; Bonanno, A.; Siena, L.; Bruno, A.; Ferraro, M.; Montalbano, A.M.; Albano, G.D.; Riccobono, L.; Casarosa, P.; Pieper, M.P.; Gjomarkaj, M. Smoke, choline acetyltransferase, muscarinic receptors, and fibroblast proliferation in chronic obstructive pulmonary disease (2009), J. Pharmacol. Exp. Ther., 329, 753-763.
[de Freitas 2010] de Freitas, R.M. Lipoic acid increases hippocampal choline acetyltransferase and acetylcholinesterase activities and improvement memory in epileptic rats (2010), Neurochem. Res., 35, 162-170.
[Oh 2009] Oh, J.H.; Choi, B.J.; Chang, M.S.; Park, S.K. Nelumbo nucifera semen extract improves memory in rats with scopolamine-induced amnesia through the induction of choline acetyltransferase expression (2009), Neurosci. Lett., 461, 41-44.
[Sales 2010] Sales, I.M.; Freitas, R.L.; Saldanha, G.B.; Souza, G.F.; Freitas, R.M. Choline acetyltransferase and acetylcholinesterase activities are reduced in rat striatum and frontal cortex after pilocarpine-induced seizures (2010), Neurosci. Lett., 469, 81-83.
[Kitanishi 2013] Kitanishi, T.; Aimi, Y.; Kitano, H.; Suzuki, M.; Kimura, H.; Saito, A.; Shimizu, T.; Tooyama, I. Distinct localization of peripheral and central types of choline acetyltransferase in the rat cochlea (2013), Acta Histochem. Cytochem., 46, 145-152.
[Sakaue 2014] Sakaue, Y.; Bellier, J.P.; Kimura, S.; DEste, L.; Takeuchi, Y.; Kimura, H. Immunohistochemical localization of two types of choline acetyltransferase in neurons and sensory cells of the octopus arm (2014), Brain Struct. Funct., 219, 323-341.
[Hanada 2013] Hanada, K.; Kishimoto, S.; Bellier, J.; Kimura, H. Peripheral choline acetyltransferase in rat skin demonstrated by immunohistochemistry (2013), Cell Tissue Res., 351, 497-510.
[Fgaier 2015] Fgaier, H.; Mustafa, I.H.; Awad, A.A.; Elkamel, A. Modeling the interaction between beta-amyloid aggregates and choline acetyltransferase activity and its relation with cholinergic dysfunction through two-enzyme/two-compartment model (2015), Comput. Math. Methods Med., 2015, 923762.
[Bader 2014] Bader, S.; Klein, J.; Diener, M. Choline acetyltransferase and organic cation transporters are responsible for synthesis and propionate-induced release of acetylcholine in colon epithelium (2014), Eur. J. Pharmacol., 733, 23-33.
[Tujioka 2014] Tujioka, K.; Thanapreedawat, P.; Yamada, T.; Yokogoshi, H.; Horie, K.; Kim, M.; Tsutsui, K.; Hayase, K. Effect of dietary gamma-aminobutyric acid on the nerve growth factor and the choline acetyltransferase in the cerebral cortex and hippocampus of ovariectomized female rats (2014), J. Nutr. Sci. Vitaminol., 60, 60-65.
[Vijayaraghavan 2013] Vijayaraghavan, S.; Karami, A.; Aeinehband, S.; Behbahani, H.; Grandien, A.; Nilsson, B.; Ekdahl, K.N.; Lindblom, R.P.; Piehl, F.; Darreh-Shori, T. Regulated extracellular choline acetyltransferase activity - the plausible missing link of the distant action of acetylcholine in the cholinergic anti-inflammatory pathway (2013), PLoS ONE, 8, e65936.
[Kumar 2018] Kumar, A.; Lana, E.; Kumar, R.; Lithner, C.U.; Darreh-Shori, T. Soluble Abeta42 acts as allosteric activator of the core cholinergic enzyme choline acetyltransferase (2018), Front. Mol. Neurosci., 11, 327 .
[Kumar 2016] Kumar, R.; Langstroem, B.; Darreh-Shori, T. Novel ligands of Choline acetyltransferase designed by in silico molecular docking, hologram QSAR and lead optimization (2016), Sci. Rep., 6, 31247 .
[Kumar 2017] Kumar, R.; Kumar, A.; Langstroem, B.; Darreh-Shori, T. Discovery of novel choline acetyltransferase inhibitors using structure-based virtual screening (2017), Sci. Rep., 7, 16287 .